MNXR162914: Taurocholic acid 3-sulfate transport via bicarbonate countertransport

Reaction: hydrogencarbonate (MNXM1094693) [side 1] + Taurocholic acid 3-sulfate (MNXM1137664) [side 2] = hydrogencarbonate (MNXM1094693) [side 2] + Taurocholic acid 3-sulfate (MNXM1137664) [side 1]
Mass and charge balanced. Transport between compartments.
Compounds:
- hydrogencarbonate (MNXM1094693; chebi:17544), CHO3, charge -1, SMILES [H]OC(=O)[O-]
- Taurocholic acid 3-sulfate (MNXM1137664; chebi:166740), C26H45NO10S2, charge 0, SMILES C[C@H](CCC(=O)NCCS(=O)(=O)O)[C@H]1CC[C@H]2[C@@H]3[C@H](O)C[C@@H]4C[C@H](OS(=O)(=O)O)CC[C@]4(C)[C@H]3C[C@H](O)[C@]12C

The same reaction in each source database:
- BiGG TCA3St (Taurocholic acid 3-sulfate transport via bicarbonate countertransport): Bicarbonate [extracellular] + Taurocholic acid 3-sulfate [cytosol] = Bicarbonate [cytosol] + Taurocholic acid 3-sulfate [extracellular]
